Reaction: NAD+ + Prostaglandin E2 <-> NADH + H+ + (5Z,13E)-11alpha-Hydroxy-9,15-dioxoprost-13-enoate (SABIO-RK)
KEGG Reaction: R02580
MetaNetX Reaction: MNXR107592
Rhea Reaction: 11876 11878 11877 11879
MetaCyc Reaction: 1.1.1.141-RXN

Homo sapiens: 15-hydroxyprostaglandin dehydrogenase (NAD+) (EC 1.1.1.141), HPGD (P15428). Source: C-Terminal region of human NAD+-dependent 15-hydroxyprostaglandin dehydrogenase is involved in the interaction with prostaglandin substrates (PMID 11422365).
  - Prostaglandin E2 + NAD+ => (5Z,13E)-11alpha-Hydroxy-9,15-dioxoprost-13-enoate + H+ + NADH; rate law Michaelis-Menten; recombinant; 37 °C; Km(Prostaglandin E2) 3.9e-06 ± 2e-07 M, concentration(NAD+) 0.001 M, concentration(Prostaglandin E2) 1e-06 to 6e-05 M, Vmax/Km(Prostaglandin E2) 79.48 l g^-1 s^-1, Vmax 0.00031 mol s^-1 g^-1
  - NAD+ + Prostaglandin E2 => H+ + (5Z,13E)-11alpha-Hydroxy-9,15-dioxoprost-13-enoate + NADH; rate law Michaelis-Menten; recombinant; 37 °C; Vmax/Km(NAD+) 7.017 l g^-1 s^-1, Vmax 0.00032 mol s^-1 g^-1, concentration(Prostaglandin E2) 5e-05 M, Km(NAD+) 4.56e-05 ± 2.7e-06 M, concentration(NAD+) 5e-06 to 0.001 M
  - Prostaglandin E2 + NAD+ => (5Z,13E)-11alpha-Hydroxy-9,15-dioxoprost-13-enoate + NADH + H+
  - Prostaglandin E2 + NAD+ => H+ + NADH + (5Z,13E)-11alpha-Hydroxy-9,15-dioxoprost-13-enoate
  - NAD+ + Prostaglandin E2 => H+ + NADH + (5Z,13E)-11alpha-Hydroxy-9,15-dioxoprost-13-enoate
  - Prostaglandin E2 + NAD+ => NADH + (5Z,13E)-11alpha-Hydroxy-9,15-dioxoprost-13-enoate + H+
  - Prostaglandin E2 + NAD+ => NADH + (5Z,13E)-11alpha-Hydroxy-9,15-dioxoprost-13-enoate + H+; rate law Michaelis-Menten; recombinant; 37 °C; Vmax 0.0003408 mol s^-1 g^-1, Km(Prostaglandin E2) 4.3e-06 ± 3e-07 M, concentration(NAD+) 0.001 M, Vmax/Km(Prostaglandin E2) 79.27 l g^-1 s^-1, concentration(Prostaglandin E2) 1e-06 to 6e-05 M
  - Prostaglandin E2 + NAD+ => (5Z,13E)-11alpha-Hydroxy-9,15-dioxoprost-13-enoate + NADH + H+; rate law Michaelis-Menten; recombinant; 37 °C; concentration(Prostaglandin E2) 5e-05 M, Vmax/Km(NAD+) 9.25 l g^-1 s^-1, Km(NAD+) 3.84e-05 ± 4.4e-06 M, concentration(NAD+) 5e-06 to 0.001 M, Vmax 0.000355 mol s^-1 g^-1
  - Prostaglandin E2 + NAD+ => (5Z,13E)-11alpha-Hydroxy-9,15-dioxoprost-13-enoate + H+ + NADH
  - Prostaglandin E2 + NAD+ => H+ + (5Z,13E)-11alpha-Hydroxy-9,15-dioxoprost-13-enoate + NADH
Homo sapiens: 15-hydroxyprostaglandin dehydrogenase (NAD+) (EC 1.1.1.141), HPGD (P15428). Source: Threonine 11 of human NAD(+)-dependent 15-hydroxyprostaglandin dehydrogenase may interact with NAD(+) during catalysis (PMID 12144871).
  - Prostaglandin E2 + NAD+ => (5Z,13E)-11alpha-Hydroxy-9,15-dioxoprost-13-enoate + H+ + NADH; tissue placenta; rate law Michaelis-Menten; recombinant; pH 7.5, 37 °C; concentration(unknown compound) 0.01 mg/ml, Km(Prostaglandin E2) 7.1e-06 ± 3e-08 M, concentration(NAD+) 0.00025 M, concentration(Prostaglandin E2) 4e-06 to 2.1e-05 M
  - Prostaglandin E2 + NAD+ => NADH + (5Z,13E)-11alpha-Hydroxy-9,15-dioxoprost-13-enoate + H+; tissue placenta
  - NAD+ + Prostaglandin E2 => (5Z,13E)-11alpha-Hydroxy-9,15-dioxoprost-13-enoate + H+ + NADH; tissue placenta; rate law Michaelis-Menten; recombinant; pH 7.5, 37 °C; concentration(unknown compound) 0.01 mg/ml, Km(NAD+) 3.01e-05 ± 2e-08 M, concentration(Prostaglandin E2) 2.1e-05 M, concentration(NAD+) 4e-06 to 2.1e-05 M
Homo sapiens: 15-hydroxyprostaglandin dehydrogenase (NAD+) (EC 1.1.1.141), HPGD (P15428). Source: Critical residues for the coenzyme specificity of NAD+-dependent 15-hydroxyprostaglandin dehydrogenase (PMID 14592457).
  - Prostaglandin E2 + NAD+ => NADH + (5Z,13E)-11alpha-Hydroxy-9,15-dioxoprost-13-enoate; tissue placenta; rate law Michaelis-Menten; recombinant; pH 7.5, 37 °C; Km(NAD+) 3.15e-05 ± 1.46e-06 M, concentration(unknown compound) 0.005 to 0.01 mg/ml, kcat/Km(NAD+) 1.632 l g^-1 s^-1
  - Prostaglandin E2 + NAD+ => (5Z,13E)-11alpha-Hydroxy-9,15-dioxoprost-13-enoate + NADH; tissue placenta
  - NAD+ + Prostaglandin E2 => NADH + (5Z,13E)-11alpha-Hydroxy-9,15-dioxoprost-13-enoate; tissue placenta
  - NAD+ + Prostaglandin E2 => (5Z,13E)-11alpha-Hydroxy-9,15-dioxoprost-13-enoate + NADH; tissue placenta
Homo sapiens: 15-hydroxyprostaglandin dehydrogenase (NAD+) (EC 1.1.1.141), HPGD (P15428). Source: Key NAD+-binding residues in human 15-hydroxyprostaglandin dehydrogenase (PMID 15581601).
  - NAD+ + Prostaglandin E2 => NADH + (5Z,13E)-11alpha-Hydroxy-9,15-dioxoprost-13-enoate; tissue placenta
  - Prostaglandin E2 + NAD+ => NADH + (5Z,13E)-11alpha-Hydroxy-9,15-dioxoprost-13-enoate; tissue placenta
  - NAD+ + Prostaglandin E2 => (5Z,13E)-11alpha-Hydroxy-9,15-dioxoprost-13-enoate + NADH; tissue placenta
  values for wildtype, pH 7.5, 37.0 °C: Km(Prostaglandin E2) 3.4e-06 M, Km(NAD+) 3.8e-05 M, kcat(Prostaglandin E2) 50 s^-1, kcat(NAD+) 47 s^-1, kcat/Km(Prostaglandin E2) 1.5e+07 M^-1 s^-1, kcat/Km(NAD+) 1.2e+06 M^-1 s^-1
  values for mutant I17A, pH 7.5, 37.0 °C: Km(Prostaglandin E2) 1.1e-05 M, Km(NAD+) 0.000555 M, kcat(Prostaglandin E2) 127 s^-1, kcat(NAD+) 129 s^-1, kcat/Km(Prostaglandin E2) 1.2e+07 M^-1 s^-1, kcat/Km(NAD+) 2e+05 M^-1 s^-1
  values for mutant I17V, pH 7.5, 37.0 °C: Km(Prostaglandin E2) 1.12e-05 M, Km(NAD+) 9.8e-05 M, kcat(Prostaglandin E2) 143 s^-1, kcat(NAD+) 110 s^-1, kcat/Km(Prostaglandin E2) 1.3e+07 M^-1 s^-1, kcat/Km(NAD+) 1.1e+06 M^-1 s^-1
  values for mutant I17L, pH 7.5, 37.0 °C: Km(Prostaglandin E2) 1.18e-05 M, Km(NAD+) 5.9e-05 M, kcat(Prostaglandin E2) 210 s^-1, kcat(NAD+) 165 s^-1, kcat/Km(Prostaglandin E2) 1.8e+07 M^-1 s^-1, kcat/Km(NAD+) 2.8e+06 M^-1 s^-1
  values for mutant N91A, pH 7.5, 37.0 °C: Km(Prostaglandin E2) 6.1e-06 M, Km(NAD+) 0.000719 M, kcat(Prostaglandin E2) 73 s^-1, kcat(NAD+) 91 s^-1, kcat/Km(Prostaglandin E2) 1.2e+07 M^-1 s^-1, kcat/Km(NAD+) 1e+05 M^-1 s^-1
  values for mutant N91D, pH 7.5, 37.0 °C: Km(Prostaglandin E2) 2.6e-06 M, Km(NAD+) 3.2e-05 M, kcat(Prostaglandin E2) 45 s^-1, kcat(NAD+) 42 s^-1, kcat/Km(Prostaglandin E2) 1.7e+07 M^-1 s^-1, kcat/Km(NAD+) 1.3e+06 M^-1 s^-1
  values for mutant V186A, pH 7.5, 37.0 °C: Km(Prostaglandin E2) 4.5e-06 M, Km(NAD+) 2.4e-05 M, kcat(Prostaglandin E2) 78 s^-1, kcat(NAD+) 70 s^-1, kcat/Km(Prostaglandin E2) 1.7e+07 M^-1 s^-1, kcat/Km(NAD+) 2.9e+06 M^-1 s^-1
  values for mutant V186I, pH 7.5, 37.0 °C: Km(Prostaglandin E2) 2.18e-05 M, Km(NAD+) 0.000272 M, kcat(Prostaglandin E2) 262 s^-1, kcat(NAD+) 247 s^-1, kcat/Km(Prostaglandin E2) 1.2e+07 M^-1 s^-1, kcat/Km(NAD+) 9e+05 M^-1 s^-1
  values for mutant V186K, pH 7.5, 37.0 °C: Km(Prostaglandin E2) 3.5e-06 M, Km(NAD+) 2.2e-05 M, kcat(Prostaglandin E2) 37 s^-1, kcat(NAD+) 35 s^-1, kcat/Km(Prostaglandin E2) 1.1e+07 M^-1 s^-1, kcat/Km(NAD+) 1.6e+06 M^-1 s^-1
Homo sapiens: 15-hydroxyprostaglandin dehydrogenase (NAD+) (EC 1.1.1.141), HPGD (P15428). Source: Role of glutamine 148 of human 15-hydroxyprostaglandin dehydrogenase in catalytic oxidation of prostaglandin E2 (PMID 16828555).
  - Prostaglandin E2 + NAD+ => (5Z,13E)-11alpha-Hydroxy-9,15-dioxoprost-13-enoate + NADH + H+; tissue placenta; rate law Michaelis-Menten; recombinant; pH 7.5, 37 °C; Km(Prostaglandin E2) 3.4e-06 M, concentration(NAD+) 0.00025 M, kcat/Km(Prostaglandin E2) 1.5e+07 M^-1 s^-1, concentration(Prostaglandin E2) 4e-06 to 2.1e-05 M, concentration(unknown compound) 0.01 mg/ml, kcat 50 ± 6 s^-1
  - NAD+ + Prostaglandin E2 => (5Z,13E)-11alpha-Hydroxy-9,15-dioxoprost-13-enoate + NADH + H+; tissue placenta
  - Prostaglandin E2 + NAD+ => H+ + NADH + (5Z,13E)-11alpha-Hydroxy-9,15-dioxoprost-13-enoate; tissue placenta
  - Prostaglandin E2 + NAD+ => NADH + H+ + (5Z,13E)-11alpha-Hydroxy-9,15-dioxoprost-13-enoate; tissue placenta
  - NAD+ + Prostaglandin E2 => (5Z,13E)-11alpha-Hydroxy-9,15-dioxoprost-13-enoate + NADH + H+; tissue placenta; rate law Michaelis-Menten; recombinant; pH 7.5, 37 °C; Km(NAD+) 3.8e-05 ± 4e-06 M, concentration(NAD+) 2.5e-05 to 0.00025 M, kcat 47 ± 4 s^-1, concentration(Prostaglandin E2) 2.1e-05 M, concentration(unknown compound) 0.01 mg/ml, kcat/Km(NAD+) 1.24e+06 M^-1 s^-1
  - NAD+ + Prostaglandin E2 => H+ + (5Z,13E)-11alpha-Hydroxy-9,15-dioxoprost-13-enoate + NADH; tissue placenta
  - Prostaglandin E2 + NAD+ => (5Z,13E)-11alpha-Hydroxy-9,15-dioxoprost-13-enoate + H+ + NADH; tissue placenta
Mus musculus: 15-hydroxyprostaglandin dehydrogenase (NAD+) (EC 1.1.1.141), Hpgd (Q8VCC1). Source: C-Terminal region of human NAD+-dependent 15-hydroxyprostaglandin dehydrogenase is involved in the interaction with prostaglandin substrates (PMID 11422365).
  - NAD+ + Prostaglandin E2 => H+ + (5Z,13E)-11alpha-Hydroxy-9,15-dioxoprost-13-enoate + NADH; rate law Michaelis-Menten; recombinant; 37 °C; concentration(Prostaglandin E2) 1e-06 to 6e-05 M, Km(Prostaglandin E2) 8e-06 ± 3e-07 M, Vmax/Km(Prostaglandin E2) 41.25 l g^-1 s^-1, Vmax 0.00033 mol s^-1 g^-1, concentration(NAD+) 0.001 M
  - Prostaglandin E2 + NAD+ => (5Z,13E)-11alpha-Hydroxy-9,15-dioxoprost-13-enoate + NADH + H+; rate law Michaelis-Menten; recombinant; 37 °C; concentration(Prostaglandin E2) 5e-05 M, concentration(NAD+) 5e-06 to 0.001 M, Vmax/Km(NAD+) 7.167 l g^-1 s^-1, Km(NAD+) 4.17e-05 ± 4.7e-06 M, Vmax 0.0002992 mol s^-1 g^-1
Rattus norvegicus: 15-hydroxyprostaglandin dehydrogenase (NAD+) (EC 1.1.1.141), Hpgd (O08699). Source: C-Terminal region of human NAD+-dependent 15-hydroxyprostaglandin dehydrogenase is involved in the interaction with prostaglandin substrates (PMID 11422365).
  - NAD+ + Prostaglandin E2 => (5Z,13E)-11alpha-Hydroxy-9,15-dioxoprost-13-enoate + NADH + H+; rate law Michaelis-Menten; recombinant; 37 °C; concentration(Prostaglandin E2) 1e-06 to 6e-05 M, Vmax 0.00028 mol s^-1 g^-1, Km(Prostaglandin E2) 9.9e-06 ± 7e-07 M, Vmax/Km(Prostaglandin E2) 28.28 l g^-1 s^-1, concentration(NAD+) 0.001 M
  - NAD+ + Prostaglandin E2 => H+ + (5Z,13E)-11alpha-Hydroxy-9,15-dioxoprost-13-enoate + NADH; rate law Michaelis-Menten; recombinant; 37 °C; concentration(Prostaglandin E2) 5e-05 M, Vmax/Km(NAD+) 4.233 l g^-1 s^-1, Vmax 0.000269 mol s^-1 g^-1, concentration(NAD+) 5e-06 to 0.001 M, Km(NAD+) 6.35e-05 ± 4.4e-06 M
  - NAD+ + Prostaglandin E2 => (5Z,13E)-11alpha-Hydroxy-9,15-dioxoprost-13-enoate + NADH + H+; rate law Michaelis-Menten; recombinant; 37 °C; Km(Prostaglandin E2) 9.2e-06 ± 6e-07 M, concentration(NAD+) 0.001 M, concentration(Prostaglandin E2) 1e-06 to 6e-05 M, Vmax 0.0002918 mol s^-1 g^-1, Vmax/Km(Prostaglandin E2) 31.72 l g^-1 s^-1
  - NAD+ + Prostaglandin E2 => NADH + H+ + (5Z,13E)-11alpha-Hydroxy-9,15-dioxoprost-13-enoate; rate law Michaelis-Menten; recombinant; 37 °C; Km(NAD+) 5.82e-05 ± 7.8e-06 M, concentration(Prostaglandin E2) 5e-05 M, Vmax 0.0003077 mol s^-1 g^-1, Vmax/Km(NAD+) 5.283 l g^-1 s^-1, concentration(NAD+) 5e-06 to 0.001 M
  - Prostaglandin E2 + NAD+ => (5Z,13E)-11alpha-Hydroxy-9,15-dioxoprost-13-enoate + NADH + H+
  - NAD+ + Prostaglandin E2 => NADH + (5Z,13E)-11alpha-Hydroxy-9,15-dioxoprost-13-enoate + H+